Beta sliding clamp (DNA polymerase III subunit beta, dnaN, UniProt P0A988)

Organism: Escherichia coli K-12
EC: 2.7.7.7
Copies in the complex: 2

Reactions it takes part in
Beta sliding clamp => Beta sliding clamp

Function
Involved in DNA binding. DNA polymerase III is a complex, multichain enzyme responsible for most of the replicative synthesis in bacteria. This DNA polymerase also exhibits 3' to 5' exonuclease activity. The beta chain is required for initiation of replication once it is clamped onto DNA, it slides freely (bidirectional and ATP- independent) along duplex DNA.